Betaine biosynthesis via choline pathway in Schizosaccharomyces pombe (strain 972 / ATCC 24843) (Fission yeast)

Class: Amine and polyamine biosynthesis

Sub-pathway: betaine from betaine aldehyde
Step 1 of 1: Probable betaine aldehyde dehydrogenase, gene meu8, UniProt O59808, EC 1.2.1.8
  betaine aldehyde + NAD(+) + H2O = glycine betaine + NADH + 2 H(+) [RHEA:15305]
